MNXR162411: Oxidation of pitavastatin to pitavastatin-M3 in hepatocytes

Reaction: O2 + Pitavastatin = Pitavastatin-M3 + 2 H2O
Mass and charge balanced.
Compounds:
- O2 (MNXM735438; chebi:15379), O2, charge 0, SMILES O=O
- Pitavastatin (MNXM744865; biggM:ptvst), C50H46CaF2N2O8, charge 0, SMILES O=C([O-])CC(O)CC(O)/C=C/C1=C(C2CC2)N=C2C=CC=CC2=C1C1=CC=C(F)C=C1.O=C([O-])CC(O)CC(O)/C=C/C1=C(C2CC2)N=C2C=CC=CC2=C1C1=CC=C(F)C=C1.[Ca+2]
- Pitavastatin-M3 (MNXM744869; biggM:ptvstm3), C50H42CaF2N2O8, charge 0, SMILES O=C([O-])CC(O)CC(=O)/C=C/C1=C(C2CC2)N=C2C=CC=CC2=C1C1=CC=C(F)C=C1.O=C([O-])CC(O)CC(=O)/C=C/C1=C(C2CC2)N=C2C=CC=CC2=C1C1=CC=C(F)C=C1.[Ca+2]
- H2O (WATER; mnx:WATER), H2O, charge 0, SMILES [H]O[H]

The same reaction in each source database:
- BiGG PTVSTM3hc (Oxidation of pitavastatin to pitavastatin-M3 in hepatocytes): 2 H2O H2O + Pitavastatin-M3 = O2 O2 + Pitavastatin
